Protein: gbs1
Species: Schizosaccharomyces pombe
Database: Gene Ontology annotations (PomBase)
Regulator gene: SPCC825.02, glucosidase II beta subunit Gbs1

Targets (1):
- gls2 (SPAC1002.03c), glucan 1,3-alpha-glucosidase Gls2: target of enzyme regulator activity, direct assay, PMID 19605557
